MNXR195886: R05844

Reaction: Dialdehyde = strictosidine aglycone
Mass and charge balanced.

The same reaction in each source database:
- ModelSEED rxn04076 (R05844): Strictosidine aglycone = Dialdehyde
